Organism: Candida albicans SC5314
Source: YEASTRACT+
Targets: 115 genes: 0 with DNA binding evidence, 115 with expression evidence, 0 with both
Sign: positive means that the factor raises the gene's expression

Microarray analysis - wt vs TF mutant (indirect evidence; PMID 22359502). Strain SC5314. Condition: Spider medium. Genes negatively regulated (25):
AGP2, AOX2, C1_12910W_A, C6_04100W_A, C6_04420W_A, CAT1, CRH12, GCA1, GPD2, HTA2, MDR1, PBR1, PCK1, PGA1, PGA13, PGA19, PGA25, PGA26, PGA31, PGA56, PGA59, PHR2, RBT1, SCW4, SOD4

Microarray analysis - wt vs TF mutant (indirect evidence; PMID 22359502). Strain SC5314. Condition: Spider medium. Genes positively regulated (11):
C1_05160C_A, C3_00170C_A, HWP1, HYR1, IHD1, PGA22, PGA41, PGA49, TYE7, UCF1, UME6

Microarray analysis - WT vs TF Deletion (indirect evidence; PMID 22359502). Strain DAY185. Condition: Grown from overnight YPD cultures and inoculated into 50 ml Spider medium at OD 0.2 for 8 hours at 37°C with 220-rpm agitation. Transcription factor gene deletion. Genes positively regulated (39):
ACE2, ADH1, ADH5, ALS3, ALS4, ALS7, ARO9, CWP419, ZRT3, C3_06860C_A, CAS5, CDR2, CHT1, CHT2, CPH1, CPH2, CSA1, CSR1, DCW1, DDR48, ECE1, ECM331, ERG3, FLO9, HGT6,
HSP104, KIP4, PFK2, PLB3, PLB4.5, PMT1, PMT4, PRA1, SAP5, SOD5, YAK1, ZRT101, ZRT2, ZSF1

Microarray analysis - WT vs TF Deletion (indirect evidence; PMID 22359502). Strain DAY185. Condition: Grown from overnight YPD cultures and inoculated into 50 ml Spider medium at OD 0.2 for 8 hours at 37°C with 220-rpm agitation. Transcription factor gene deletion. Genes negatively regulated (40):
AOX1, BCR1, C2_07630C_A, C4_00860C_A, CRZ1, CR_10310W_A, CSH1, CZF1, DFG5, ENA2, ENA21, FAV2, FGR41, GCN4, GIN4, HOG1, IFD6, IFF8, KRE1, PGA17, PGA23, PGA32, PGA44, PGA45, PGA58,
PHR1, PIN3, PIR1, RBR1, RBR2, SAP8, SAP9, SCW11, SNF5, SYN8, TOR1, TPO3, TRR1, YWP1, ZCF28

Regulon: TAF14 regulon
Systematic name: C2_04220C_A
Product: TATA-binding protein-associated factor
